Curated chemical-gene interactions, Comparative Toxicogenomics Database
Organism: Mus musculus

The compound results in increased expression of mRNA:
- Cyp3a11 (PMID 23274663)

Interactions in context:
- [NR1I2 protein co-treated with NR1I3 protein] affects the metabolism of the compound (PMID 23274663)

Compound: Voriconazole (MeSH D065819)
